MNXR191658: reaction in the MetaNetX namespace

Reaction: 7,8-dihydroxycalonectrin (MNXM1106930) = 3,15-acetyldeoxynivalenol (MNXM163176)
Not balanced or not checked.
Compounds:
- 7,8-dihydroxycalonectrin (MNXM1106930; metacycM:CPD-18417), C19H26O8, charge 0, SMILES CC(=O)OC[C@]12[C@H](O)[C@H](O)C(C)=C[C@H]1O[C@@H]1[C@H](OC(C)=O)C[C@@]2(C)C12CO2
- 3,15-acetyldeoxynivalenol (MNXM163176; metacycM:CPD-18418), C19H24O8, charge 0, SMILES CC(=O)OC[C@]12[C@H](O)C(=O)C(C)=C[C@H]1O[C@@H]1[C@H](OC(C)=O)C[C@@]2(C)C12CO2

The same reaction in each source database:
- MetaCyc RXN-17044: 7,8-dihydroxycalonectrin => 3,15-acetyldeoxynivalenol
- ModelSEED rxn46041: 7,8-dihydroxycalonectrin = 2 H+ + 3,15-acetyl-deoxynivalenol
